Metergoline (INN)
KEGG drug D07218

[Properties]
* Formula: C25H29N3O2
* Exact mass: 403.2260
* Mol weight: 403.52

[Efficacy]
* Vasodilator

[Interactions]
* Drug interaction

[Class]
* Neuropsychiatric agent
* DG01964  Ergot alkaloid
* DG01963  Vasodilator, ergot alkaloid
* Gastrointestinal agent
* DG01489  5-HT3-receptor antagonist

[Classification]
* Anatomical Therapeutic Chemical (ATC) classification > G GENITO URINARY SYSTEM AND SEX HORMONES > G02 OTHER GYNECOLOGICALS > G02C OTHER GYNECOLOGICALS > G02CB Prolactine inhibitors > G02CB05 Metergoline
* Drug groups > Neuropsychiatric agent > DG01964  Ergot alkaloid > DG01963  Vasodilator, ergot alkaloid
* Drug groups > Gastrointestinal agent > DG01489  5-HT3-receptor antagonist

[Comment]
* Ergot alkaloid
* ATC code: G02CB05

[Cross-references]
* CAS: 17692-51-2
* PubChem: 51091556
* LigandBox: D07218
* NIKKAJI: J10.158C
